Left side:
- L-asparaginyl-[protein]: GENERIC:12804; reactive part L-asparagine residue (CHEBI:50347)
- UDP-alpha-D-glucose [UDP-α-D-glucose(2−)]: CHEBI:58885; formula C15H22N2O17P2, charge -2; SMILES O=c1ccn([C@@H]2O[C@H](COP(=O)([O-])OP(=O)([O-])O[C@H]3O[C@H](CO)[C@@H](O)[C@H](O)[C@H]3O)[C@@H](O)[C@H]2O)c(=O)[nH]1
Right side:
- N(4)-(beta-D-glucosyl)-L-asparaginyl-[protein]: GENERIC:11400; reactive part N(4)-(beta-D-glucosyl)-L-asparagine residue (CHEBI:85501)
- UDP [UDP(3−)]: CHEBI:58223; formula C9H11N2O12P2, charge -3; SMILES O=c1ccn([C@@H]2O[C@H](COP(=O)([O-])OP(=O)([O-])[O-])[C@@H](O)[C@H]2O)c(=O)[nH]1
- H(+) [hydron]: CHEBI:15378; formula H, charge 1; SMILES [H+]
Reaction SMILES (left to right): *N[C@@H](CC(N)=O)C(*)=O.O=C1C=CN([C@@H]2O[C@H](COP(=O)([O-])OP(=O)([O-])O[C@H]3O[C@H](CO)[C@@H](O)[C@H](O)[C@H]3O)[C@@H](O)[C@H]2O)C(=O)N1>>*N[C@@H](CC(=O)N[C@@H]1O[C@H](CO)[C@@H](O)[C@H](O)[C@H]1O)C(*)=O.O=C1C=CN([C@@H]2O[C@H](COP(=O)([O-])OP(=O)([O-])[O-])[C@@H](O)[C@H]2O)C(=O)N1.[H+]
Status: approved, chemically balanced.

Enzymes curated in Swiss-Prot (2 proteins, 2 organisms):
- Actinobacillus pleuropneumoniae serotype 7 (strain AP76): APP7_1697, UDP-glucose:protein N-beta-glucosyltransferase (B3H2N2; experimental; PMID:21852240)
- Actinobacillus pleuropneumoniae serotype 5b (strain L20): APL_1635, UDP-glucose:protein N-beta-glucosyltransferase (A3N2T3)

Literature: PMID:21852240

These participants make up RHEA:45952: L-asparaginyl-[protein] + UDP-alpha-D-glucose = N(4)-(beta-D-glucosyl)-L-asparaginyl-[protein] + UDP + H(+)
